EC 4.1.1.28: aromatic-L-amino-acid decarboxylase (BRENDA) (part 3 of 11)
Reaction: L-Dopa = dopamine + CO2

Substrates and products:
- enzyme is essentially inactive towards other aromatic amino acids such as 5-hydroxy-L-tryptophan, Lphenylalanine, L-tryptophan and L-tyrosine; Pseudomonas putida, Pseudomonas putida KT 2240 [Koyanagi 2012]
- exclusive substrate specificity for L-amino acids with either indole or phenol side chains, but not both, L-tyrosine, L-phenylalanine and L-Dopa are not accepted as substrates; Solanum lycopersicum, Cinchona calisaya, Catharanthus roseus, Cinchona officinalis, Camptotheca acuminata [Facchini 2000]
- exhibits half-transaminase activity toward D-aromatic amino acids and oxidative deaminase activity toward aromatic amines; Sus scrofa [Bertoldi 2003]
- no activity with 3-methoxyphenylalanine; Cavia porcellus [Srinivasan 1978]
- no activity with 4-nitro-DL-phenylalanine, 3,5-dinitro-DL-tyrosine, 2,4,4-trihydroxyphenyl-L-alanine, alpha-methyl-3,4-dihydroxy-phenyl-L-alanine, 2-phenyl-DL-serine, 2-thiazole-DL-alanine, and L-histidine; Micrococcus percitreus, Micrococcus percitreus AJ 1065 [Nakazawa 1981b]
- no enzyme activity detected with D-phenylalanine, L-5-hydroxytryptophan or L-histidine; Penicillium raistrickii, Penicillium raistrickii H10BA2 [Niedens 1999]
- no significant activity towards aliphatic amino acids; Cavia porcellus [Lovenberg 1971]
- no substrate: L-tyrosine; Bacillus atrophaeus, Bacillus atrophaeus C89 [Yuwen 2013]
- under all reaction conditions tested, the enzyme fails to catalyze thyroid hormone decarboxylation. The enzyme is responsible for Thyronamine biosynthesis via decarboxylation of thyroid hormone; Homo sapiens [Hoefig 2012]
- 2,4-Dibromo-DL-Tyr -> ? (75% of the activity with L-Trp); Micrococcus percitreus [Nakazawa 1981a]
- 2-Chloro-L-Tyr -> ? (77% of the activity with L-Trp); Micrococcus percitreus [Nakazawa 1981a]
- 2-chloro-L-tyrosine -> ? (77% activity compared to L-tryptophan); Micrococcus percitreus [Nakazawa 1981b]
- 2-fluoro-DOPA -> ?; Sus scrofa [Borri Voltattorni 2002]
- 2-fluoro-L-(3,4-dihydroxyphenyl)alanine -> 4-(2-aminoethyl)-3-fluorobenzene-1,2-diol + CO2; Sus scrofa [Borri Voltattorni 2002]
- 2-Methyl-L-Tyr -> ? (75% of the activity with L-Trp); Micrococcus percitreus [Nakazawa 1981a]
- 2-methyl-L-tyrosine -> ? (75% activity compared to L-tryptophan); Micrococcus percitreus [Nakazawa 1981b]
- 3,4-Dibromo-DL-Tyr -> ? (10% of the activity with L-Trp); Micrococcus percitreus [Nakazawa 1981a]
- 3,4-Dihydroxy-L-phenylalanine -> ? (10% activity compared to L-tryptophan); Micrococcus percitreus, Micrococcus percitreus AJ 1065 [Nakazawa 1981b]
- 3,4-Dihydroxyphenylalanine -> 3-Hydroxytyramine + CO2; Rattus norvegicus, Sus scrofa, Oryctolagus cuniculus, Mus musculus, Cavia porcellus, Calliphora vicina, Drosophila melanogaster, Felis catus, Micrococcus percitreus, Bos taurus, Homo sapiens, Hordeum vulgare, Petroselinum crispum, Syringa vulgaris, Sanguinaria canadensis, Thalictrum rugosum, Papaver somniferum, Cytisus scoparius, Ceratitis capitata [Christenson 1972, Bender 1977, Minelli 1979, Lindström 1986, Groen 1988, Lovenberg 1971, Fragoulis 1975, Clark 1978, Srinivasan 1978, Bouchard 1979, Nakazawa 1981a, Ando-Yamamoto 1987, Voltattorni 1987, Nishigaki 1988, Zhu 1995, Facchini 1995, Sumi 1990, Mappouras 1990, Bossinakou 1996, Jebai 1997, Park 1992]
- 3,4-Dihydroxyphenylalanine -> 3-Hydroxytyramine + CO2 (little stereospecificity between D-3,4-dihydroxyphenylalanine and L-3,4-dihydroxyphenylalanine); Cytisus scoparius [Tocher 1972]
- 3,4-dihydroxyphenylalanine -> 4-(2-aminoethyl)benzene-1,2-diol + CO2; Locusta migratoria [Nagy 2002]
- 3,4-Dihydroxyphenylalanine -> Dopamine + CO2; Ceratitis capitata, Drosophila melanogaster, Aedes aegypti, Bombyx mori, Manduca sexta, Mythimna separata, Mamestra brassicae, Tenebrio molitor, Homo sapiens, Felis catus, Macaca mulatta, Rattus norvegicus [Poulikakos 2002, Hodgetts 2006, Bratland 2007, Kitahama 2007, Weihe 2006, Wafa 2007, Uccella 2006, Tehranian 2006, Verbeek 2007]
- 3,4-Dihydroxyphenylalanine -> Dopamine + CO2 (during the reaction with L-Dopa, monitored by stopped-flow spectrophotometry, a 420 nm band attributed to the 4'-N-protonated external aldimine first appears, and its decrease parallels the emergence of a 390 nm peak, assigned to the 4'-N-unprotonated external aldimine. The pH profile of the spectral change at 390 nm displays a pK of 6.4, which may represent the ESH(+) -> ES catalytic step); Homo sapiens [Montioli 2013]
- 3,4-Dihydroxyphenylalanine -> Dopamine + CO2 (i.e. L-dopa); Homo sapiens, Mus musculus [Doroudchi 2005, Neff 2006]
- 3,5-Dibromo-DL-Tyr -> ? (72% of the activity with L-Trp); Micrococcus percitreus [Nakazawa 1981a]
- 3,5-dibromo-DL-tyrosine -> ? (72% activity compared to L-tryptophan); Micrococcus percitreus [Nakazawa 1981b]
- 3-Chloro-L-Tyr -> ? (81% of the activity with L-Trp); Micrococcus percitreus [Nakazawa 1981a]
- 3-chloro-L-tyrosine -> ? (81% activity compared to L-tryptophan); Micrococcus percitreus [Nakazawa 1981b]
- 3-Hydroxy-DL-kynurenine -> ? (8% activity compared to L-tryptophan); Micrococcus percitreus, Micrococcus percitreus AJ 1065 [Nakazawa 1981b]
- 3-Hydroxy-DL-kynurenine -> ? (8% of the activity with L-Trp); Micrococcus percitreus [Nakazawa 1981a]
- 3-Methyl-L-Tyr -> ? (80% of the activity with L-Trp); Micrococcus percitreus [Nakazawa 1981a]
- 3-methyl-L-tyrosine -> ? (80% activity compared to L-tryptophan); Micrococcus percitreus [Nakazawa 1981b]
- 4-fluoro-L-tryptophan -> 4-fluorotryptamine + CO2; Catharanthus roseus [Facchini 2000]
- 4-methyl-L-tryptophan -> 4-methyltryptamine + CO2; Catharanthus roseus [Facchini 2000]
- 5-Fluoro-DL-Trp -> ? (75% of the activity with L-Trp); Micrococcus percitreus [Nakazawa 1981a]
- 5-fluoro-DL-tryptophan -> ? (75% activity compared to L-tryptophan); Micrococcus percitreus [Nakazawa 1981b]
- 5-fluoro-DOPA -> ?; Sus scrofa [Borri Voltattorni 2002]
- 5-fluoro-L-(3,4-dihydroxyphenyl)alanine -> 5-(2-aminoethyl)-3-fluorobenzene-1,2-diol + CO2; Sus scrofa [Borri Voltattorni 2002]
- 5-fluoro-L-tryptophan -> 5-fluorotryptamine + CO2; Catharanthus roseus [Facchini 2000]
- 5-hydroxy-L-tryptophan -> 5-hydroxytryptamine + CO2; Solanum lycopersicum, Cinchona calisaya, Catharanthus roseus, Camptotheca acuminata, Homo sapiens, Sus scrofa [Facchini 2000, Barboni 1981]
- 5-hydroxy-L-tryptophan -> ? (24% activity compared to L-tryptophan); Micrococcus percitreus [Nakazawa 1981b]
- 5-hydroxy-L-tryptophan -> serotonin + CO2; Sus scrofa, Drosophila melanogaster, Aedes aegypti, Ceratitis capitata, Bombyx mori, Manduca sexta, Mythimna separata, Mamestra brassicae, Tenebrio molitor, Homo sapiens, Mus musculus [Bertoldi 2003, Hodgetts 2006, Bratland 2007, Seta 2007, Wafa 2007, Uccella 2006, Verbeek 2007]
- 5-hydroxytryptamine + O2 -> 5-hydroxyindolacetaldehyde + NH3 (side reaction, decarboxylation-dependent transamination); Sus scrofa [Bertoldi 2003]
- 5-hydroxytryptophan -> 5-hydroxytryptamine + CO2; Rattus norvegicus, Locusta migratoria, Cinchona officinalis [Husebye 2000, Nagy 2002, Facchini 2000]
- 5-Hydroxytryptophan -> Serotonin + CO2; Rattus norvegicus, Sus scrofa, Oryctolagus cuniculus, Phalaris aquatica, Cavia porcellus, Felis catus, Homo sapiens [Christenson 1972, Baxter 1972, Bender 1977, Lovenberg 1971, Srinivasan 1978, Bouchard 1979, Voltattorni 1987, Sumi 1990, Jebai 1997, Gil 2010]
- 5-Hydroxytryptophan -> Serotonin + CO2 (24% of the activity with L-Trp); Micrococcus percitreus [Nakazawa 1981a]
- 5-Methyl-DL-Trp -> ? (17% of the activity with L-Trp); Micrococcus percitreus [Nakazawa 1981a]
- 5-methyl-DL-tryptophan -> ? (17% activity compared to L-tryptophan); Micrococcus percitreus [Nakazawa 1981b]
- 6-fluoro-DOPA -> ?; Sus scrofa [Borri Voltattorni 2002]
- 6-fluoro-L-(3,4-dihydroxyphenyl)alanine -> 4-(2-aminoethyl)-5-fluorobenzene-1,2-diol + CO2; Sus scrofa [Borri Voltattorni 2002]
- 6-fluoro-threo-(3,4-dihydroxyphenyl)serine -> 4-(2-aminoethyl)-5-fluorobenzene-1,2-diol + CO2; Sus scrofa [Borri Voltattorni 2002]
- 7-Aza-DL-Trp -> ? (8% of the activity with L-Trp); Micrococcus percitreus [Nakazawa 1981a]
- 7-aza-DL-tryptophan -> ? (8% activity compared to L-tryptophan); Micrococcus percitreus [Nakazawa 1981b]
- alpha-methyl-DL-phenylalanine -> ? (2% activity compared to L-tryptophan); Micrococcus percitreus [Nakazawa 1981b]
- alpha-methyl-DL-tyrosine -> ? (1% activity compared to L-tryptophan); Micrococcus percitreus [Nakazawa 1981b]
- alpha-methyl-dopamine + O2 -> 3,4-dihydroxyphenylacetone + NH3 (side reaction, decarboxylation-dependent transamination); Sus scrofa [Bertoldi 2003]
- alpha-methyl-L-Dopa -> alpha-methyl-dopamine + CO2; Sus scrofa [Bertoldi 2003, Barboni 1981]
- carbidopa -> ? (interaction of carbidopa with the Phe103 residue of the enzyme, the residue forms a displaced sandwich-type sigma-complex with carbidopa); Homo sapiens [Hofto 2008]
- Carboxyl-L-Trp -> ?; Phalaris aquatica [Baxter 1972]
- DOPA -> dopamine + CO2; Tenebrio molitor [Kim 2000]
- dopamine + O2 -> 3,4-dihydroxyphenylacetaldehyde + NH3; Sus scrofa [Bertoldi 2003]
- His -> ?; Cavia porcellus [Lovenberg 1971]
- His -> ? (no activity); Cavia porcellus [Srinivasan 1978]
- L-(3,4-dihydroxyphenyl)alanine -> 4-(2-aminoethyl)benzene-1,2-diol + CO2; Sus scrofa [Borri Voltattorni 2002]
- L-2,4-dihydroxyphenylalanine -> ? (75% activity compared to L-tryptophan); Micrococcus percitreus [Nakazawa 1981b]
- L-5-hydroxytryptophan -> 5-hydroxytryptamine + CO2; Sus scrofa [Bertoldi 2000]
- L-5-hydroxytryptophan -> serotonin + CO2; Homo sapiens [Allen 2010]
- L-Dopa -> dopamine + CO2; Sus scrofa, Rattus norvegicus, Mus musculus, Homo sapiens, Drosophila melanogaster, Manduca sexta, Azumapecten farreri, Pseudomonas putida, Pseudomonas putida KT 2240 [Bertoldi 2000, Bertoldi 2003, Ishida 2002, Poulikakos 2001, Siaterli 2003, Facchini 2000, Matsuda 2004, Bertoldi 2009, Gil 2010, Hiruma 2009, Allen 2010, Kokkinou 2009, Duchemin 2010, Chalatsa 2011b, Zhou 2011, Koyanagi 2012, Barboni 1981]
- L-Dopa -> dopamine + CO2 (substrate ionization is related to the catalytic event); Homo sapiens [Bertoldi 2014]
- L-Dopa biosynthesis of catecholamine neurotransmitters and serotonin; products: dopamine + CO2; Mus musculus [Menheniott 2008]
- L-kynurenine -> 3-amino-1-(2-aminophenyl)propan-1-one + CO2 (15% of the activity with L-Trp); Micrococcus percitreus [Nakazawa 1981a]
- L-kynurenine -> ? (15% activity compared to L-tryptophan); Micrococcus percitreus [Nakazawa 1981b]
- L-Phe -> phenylethylamine + CO2; Cavia porcellus [Lovenberg 1971]
- L-Phe -> phenylethylamine + CO2 (L-Tyr, 120% of the activity with L-Trp); Micrococcus percitreus [Nakazawa 1981a]
- L-Phe -> phenylethylamine + CO2 (at 87% of the activity with L-Trp); Micrococcus percitreus [Nakazawa 1974a]
- L-Phe -> phenylethylamine + CO2 (m-DL-Tyr, 17% of the activity with L-Trp); Micrococcus percitreus [Nakazawa 1981a]
- L-Phe -> phenylethylamine + CO2 (no activity); Ceratitis capitata [Bossinakou 1996]
- L-Phe -> phenylethylamine + CO2 (no reaction); Cytisus scoparius, Cavia porcellus [Tocher 1972, Srinivasan 1978]
- L-Phe -> phenylethylamine + CO2 (o-DL-Tyr, 17% of the activity with L-Trp); Micrococcus percitreus [Nakazawa 1981a]
- L-phenylalanine -> 2-phenylethylamine + CO2; Bacillus atrophaeus, Bacillus atrophaeus C89 [Yuwen 2013]
- L-phenylalanine -> ? (120% activity compared to L-tryptophan); Micrococcus percitreus [Nakazawa 1981b]
- L-phenylalanine -> ? (87% activity compared to L-tryptophan); Micrococcus percitreus, Micrococcus percitreus AJ 1065 [Nakazawa 1974b]
- L-phenylalanine -> L-phenethylamine + CO2; Solanum lycopersicum [Tieman 2006]
- L-phenylalanine -> phenylethylamine + CO2; Dirofilaria immitis, Penicillium raistrickii, Penicillium raistrickii H10BA2 [Tang 2001, Niedens 1999]
- L-threo-(3,4-dihydroxyphenyl)serine -> 4-[(2-hydroxyethyl)amino]benzene-1,2-diol + CO2; Sus scrofa [Borri Voltattorni 2002]
- L-Trp -> Tryptamine + CO2; Micrococcus percitreus, Micrococcus percitreus AJ1065, Cavia porcellus [Nakazawa 1974a, Nakazawa 1983, Nakazawa 1987a, Lovenberg 1971, Nakazawa 1981a]
- L-Trp -> Tryptamine + CO2 (no reaction with D-Trp); Phalaris aquatica [Baxter 1972]
- L-tryptophan -> tryptamine + CO2; Rattus norvegicus, Locusta migratoria, Solanum lycopersicum, Cinchona calisaya, Catharanthus roseus, Cinchona officinalis, Camptotheca acuminata, Nicotiana tabacum, Papaver somniferum, Bacillus atrophaeus, Bacillus atrophaeus C89 [Ishida 2002, Nagy 2002, Facchini 2000, Di Fiore 2002, Torrens-Spence 2013a, Yuwen 2013]
- L-tryptophan -> tryptamine + CO2 (100% activity); Micrococcus percitreus, Micrococcus percitreus AJ 1065 [Nakazawa 1974b]
- L-tyrosine -> ? (120% activity compared to L-tryptophan); Micrococcus percitreus, Micrococcus percitreus AJ 1065 [Nakazawa 1974b]
- L-tyrosine -> ? (87% activity compared to L-tryptophan); Micrococcus percitreus, Micrococcus percitreus AJ 1065 [Nakazawa 1981b]
- L-Tyrosine -> Tyramine + CO2; Dirofilaria immitis, Penicillium raistrickii, Penicillium raistrickii H10BA2, Locusta migratoria, Solanum lycopersicum [Tang 2001, Niedens 1999, Nagy 2002, Tieman 2006]
- m-DL-tyrosine -> ? (5% activity compared to L-tryptophan); Micrococcus percitreus [Nakazawa 1981b]
- m-Tyr -> ?; Mus musculus, Cavia porcellus, Sus scrofa [Lindström 1986, Lovenberg 1971, Srinivasan 1978, Voltattorni 1987]
- Methylene-L-Trp -> ?; Phalaris aquatica [Baxter 1972]
- N-methyl-L-dopa -> N-methyldopamine + CO2 (product: in addition, enzyme catalyses the decarboxylation-dependent oxidative deamination of alpha-methyl-dopa, but the oxidative reaction is considerably slower than the decarboxylation reaction); Pseudomonas putida, Pseudomonas putida KT 2240 [Koyanagi 2012]
- o-DL-tyrosine -> ? (32% activity compared to L-tryptophan); Micrococcus percitreus [Nakazawa 1981b]
- o-fluorophenylalanine -> o-fluorophenylethylamine + CO2; Penicillium raistrickii, Penicillium raistrickii H10BA2 [Niedens 1999]
- o-Tyr -> ?; Mus musculus, Cavia porcellus, Sus scrofa [Lindström 1986, Lovenberg 1971, Srinivasan 1978, Voltattorni 1987]
- p-fluorophenylalanine -> p-fluorophenylethylamine + CO2; Penicillium raistrickii [Niedens 1999]
- Phe-7-amido-4-methylcoumarin -> ? + 7-amino-4-methylcoumarin; Dirofilaria immitis [Tang 2001]
- the imprinting and developmental regulation of Ddc_exon1a expression in the heart suggests fundamental roles in cardiogenesis and cardiac function; products: (not stated); Mus musculus [Menheniott 2008]
- Trp-7-amido-4-methylcoumarin -> ? + 7-amino-4-methylcoumarin; Dirofilaria immitis [Tang 2001]
- Tyr -> ?; Mus musculus, Cavia porcellus, Drosophila melanogaster, Sus scrofa [Lindström 1986, Lovenberg 1971, Clark 1978, Voltattorni 1987, Zhu 1995]
- Tyr -> ? (87% of the activity with L-Trp); Micrococcus percitreus [Nakazawa 1981a]
- Tyr -> ? (L-Tyr); Papaver somniferum [Facchini 1995]
- Tyr -> ? (at 120% of the activity with L-Trp); Micrococcus percitreus [Nakazawa 1974a]
- Tyr -> ? (no activity); Ceratitis capitata [Bossinakou 1996]
- Tyr -> ? (no activity with L-Tyr); Cavia porcellus [Srinivasan 1978]
- Tyr -> ? (no reaction); Cytisus scoparius [Tocher 1972]
- Tyr-7-amido-4-methylcoumarin -> ? + 7-amino-4-methylcoumarin; Dirofilaria immitis [Tang 2001]

Cofactors:
- no absolute requirement for exogenous pyridoxal 5'-phosphate; Dirofilaria immitis [Tang 2001]
- pyridoxal 5'-phosphate; Sus scrofa, Ceratitis capitata, Rattus norvegicus, Locusta migratoria, Mus musculus, Homo sapiens, Drosophila melanogaster, Solanum lycopersicum, Cinchona calisaya, Catharanthus roseus, Cinchona officinalis, Camptotheca acuminata, Callithrix jacchus, Manduca sexta, Gallus gallus, Didelphis aurita, Tribolium castaneum, Oryza sativa, Azumapecten farreri, Micrococcus percitreus, Papaver somniferum [Borri Voltattorni 2002, Bertoldi 2000, Bertoldi 2003, Poulikakos 2002, Husebye 2000, Nagy 2002, Poulikakos 2001, Siaterli 2003, Facchini 2000, Matsuda 2004, Neff 2006, Bertoldi 2008, Kokkinou 2008, Avgeris 2008, Hadjiconstantinou 2008, Ito 2008, Matsushita 2009, Sideri 2008, Lopez-Contreras 2008, Vassiliou 2008, Bertoldi 2009, Ide 2010, Blechingberg 2010, Gil 2010, Tayarani-Binazir 2010]

References:
[Christenson 1972] Christenson, J.G.; Dairman, W.; Udenfrien, S. On the identity of DOPA decarboxylase and 5-hydroxytryptophan decarboxylase (1972), Proc. Natl. Acad. Sci. USA, 69, 343-347.
[Tocher 1972] Tocher, R.D.; Tocher, C.S. DOPA decarboxylase in Cytisus scoparius (1972), Phytochemistry, 11, 1661-1667.
[Nakazawa 1974a] Nakazawa, H.; Kumagai, H.; Yamada, H. Constitutive aromatic L-amino acid decarboxylase from Micrococcus percitreus (1974), Biochem. Biophys. Res. Commun., 61, 75-82.
[Baxter 1972] Baxter, C.; Slaytor, M. Partial purification and some properties of tryptophan decarboxylase from Phalaris tuberosa (1972), Phytochemistry, 11, 2763-2766.
[Bender 1977] Bender, D.A.; Coulson, W.F. Aromatic amino acid decarboxylase: pH-dependence of substrates and inhibitors (1977), Biochem. Soc. Trans., 5, 1353-1356.
[Minelli 1979] Minelli, A.; Charteris, A.T.; Voltattorni, C.B.; John, R.A. Reactions of DOPA (3,4-dihydroxyphenylalanine) decarboxylase with DOPA (1979), Biochem. J., 183, 361-368.
[Nakazawa 1983] Nakazawa, H.; Kumaga, H.; Yamada, H. Cofactor requirements of constitutive aromatic L-amino acid decarboxylase from Micrococcus percitreus (1983), Agric. Biol. Chem., 47, 1605-1609.
[Lindström 1986] Lindström, P. Aromatic-L-amino-acid decarboxylase activity in mouse pancreatic islets (1986), Biochim. Biophys. Acta, 884, 276-281.
[Nakazawa 1987a] Nakazawa, H.; Kumagai, H.; Yamada, H. Inhibition of aromatic L-amino acid decarboxylase from Micrococcus percitreus by substrate analogs (1987), Agric. Biol. Chem., 51, 2531-2537.
[Groen 1988] Groen, B.W.; van der Meer, R.A.; Duine, J.A. Evidence for PQQ as cofactor in 3,4-dihydroxyphenylalanine (dopa) decarboxylase of pig kidney (1988), FEBS Lett., 237, 98-102.
[Lovenberg 1971] Lovenberg, W. Aromatic L-amino acid decarboxylase (guinea pig kidney) (1971), Methods Enzymol., 17B, 652-656.
[Fragoulis 1975] Fragoulis, E.G.; Sekeris, C.E. Purification and characteristics of DOPA-decarboxylase from the integument of Calliphora vicina larvae (1975), Arch. Biochem. Biophys., 168, 15-25.
[Clark 1978] Clark, W.C.; Pass, P.S.; Venkataraman, B.; Hodgetts, R.B. Dopa decarboxylase from Drosophila melanogaster. Purification, characterization and an analysis of mutants (1978), Mol. Gen. Genet., 162, 287-297.
[Srinivasan 1978] Srinivasan, K.; Awapara, J. Substrate specificity and other properties of dopa decarboxylase from guinea pig kidneys (1978), Biochim. Biophys. Acta, 526, 597-604.
[Bouchard 1979] Bouchard, S.; Roberge, A.G. Biochemical properties and kinetic parameters of dihydroxyphenylalanine-5-hydroxytryptophan decarboxylase in brain, liver, and adrenals of cat (1979), Can. J. Biochem., 57, 1014-1018.
[Nakazawa 1981a] Nakazawa, H.; Kumagai, H.; Yamada, H. Aromatic L-amino acid decarboxylase from Micrococcus percitreus. Purification, crystallization and properties (1981), Agric. Biol. Chem., 45, 2543-2552.
[Ando-Yamamoto 1987] Ando-Yamamoto, M.; Hayashi, H.; Sugiyama, H.; Fukui, H.; Watanabe, T.; Wada, H. Purification of L-DOPA decarboxylase from rat liver and production of polyclonal and monoclonal antibodies against it (1987), J. Biochem., 101, 405-414.
[Voltattorni 1987] Voltattorni, C.B.; Giartosio, A.; Turano, C. Aromatic-L-amino acid decarboxylase from pig kidney (1987), Methods Enzymol., 142, 179-187.
[Nishigaki 1988] Nishigaki, I.; Ichinose, H.; Tamai, K.; Nagatsu, T. Purification of aromatic L-amino acid decarboxylase from bovine brain with a monoclonal antibody (1988), Biochem. J., 252, 331-335.
[Zhu 1995] Zhu, M.Y.; Juorio, A.V. Aromatic L-amino acid decarboxylase: biological characterization and functional role (1995), Gen. Pharmacol., 26, 681-696.
[Facchini 1995] Facchini, P.J.; de Luca, V. Expression in Escherichia coli and partial characterization of two tyrosine/dopa decarboxylases from opium poppy (1995), Phytochemistry, 38, 1119-1126.
[Sumi 1990] Sumi, C.; Ichinose, H.; Nagatsu, T. Characterization of recombinant human aromatic L-amino acid decarboxylase expressed in COS cells (1990), J. Neurochem., 55, 1075-1078.
[Mappouras 1990] Mappouras, D.G.; Stiakakis, J.; Fragoulis, E.G. Purification and characterization of L-DOPA decarboxylase from human kidney (1990), Mol. Cell. Biochem., 94, 147-156.
[Bossinakou 1996] Bossinakou, K.S.; Fragoulis, E.G. Purification and characterization of L-dopa decarboxylase from pharate pupae of Ceratitis capitata. A comparison with the enzyme purified from the white prepupae (1996), Comp. Biochem. Physiol. B, 113, 213-220.
[Jebai 1997] Jebai, F.; Hanoun, N.; Hamon, M.; Thibault, J.; Peltre, G.; Gros, F.; Krieger, M. Expression, purification, and characterization of rat aromatic L-amino acid decarboxylase in Escherichia coli (1997), Protein Expr. Purif., 11, 185-194.
[Park 1992] Park, D.H.; Kim, K.T.; Choi, M.U.; Samanta, H.; Joh, T.H. Characterization of bovine aromatic L-amino acid decarboxylase expressed in a mouse cell line: comparison with native enzyme (1992), Mol. Brain Res., 16, 232-238.
[Borri Voltattorni 2002] Borri Voltattorni, C.; Bertoldi, M.; Bianconi, S.; Deng, W.p.; Wong, K.; Kim, I.; Herbert, B.; Kirk, K.L. Behavior of fluorinated analogs of L-(3,4-dihydroxyphenyl)alanine and L-threo-(3,4-dihydroxyphenyl)serine as substrates for Dopa decarboxylase (2002), Biochem. Biophys. Res. Commun., 295, 107-111.
[Bertoldi 2000] Bertoldi, M.; Borri Voltattorni, C. Reaction of dopa decarboxylase with L-aromatic amino acids under aerobic and anaerobic conditions (2000), Biochem. J., 352, 533-538.
[Bertoldi 2003] Bertoldi, M.; Borri Voltattorni, C. Reaction and substrate specificity of recombinant pig kidney DOPA decarboxylase under aerobic and anaerobic conditions (2003), Biochim. Biophys. Acta, 1647, 42-47.
[Poulikakos 2002] Poulikakos, P.; Vassilacopoulou, D.; Fragoulis, E.G. A membrane-associated form of L-DOPA decarboxylase in the white prepuparium and adult eclosion developmental stages of the mediterranean fruit fly, Ceratitis capitata (2002), Biogenic Amines, 17, 15-24.
[Tang 2001] Tang, L.; Frank, G. Identification and characterization of an aromatic amino acid decarboxylase from the filarial nematode, Dirofilaria immitis (2001), Biol. Chem., 382, 115-122.
[Husebye 2000] Husebye, E.S.; Boe, A.S.; Rorsman, F.; Kaempe, O.; Aakvaag, A.; Rygh, T.; Flatmark, T.; Haavik, J. Inhibition of aromatic L-amino acid decarboxylase activity by human autoantibodies (2000), Clin. Exp. Immunol., 120, 420-423.
[Kim 2000] Kim, M.H.; Joo, C.H.; Cho, M.Y.; Kwon, T.H.; Lee, K.M.; Natori, S.; Lee, T.H.; Lee, B.L. Bacterial-injection-induced syntheses of N-beta-alanyldopamine and DOPA decarboxylase in the hemolymph of coleopteran insect, Tenebrio molitor larvae (2000), Eur. J. Biochem., 267, 2599-2608.
[Ishida 2002] Ishida, Y.; Yokoyama, C.; Inatomi, T.; Yagita, K.; Dong, X.; Yan, L.; Yamaguchi, S.; Nagatsu, I.; Komori, T.; Kitahama, K.; Okamura, H. Circadian rhythm of aromatic L-amino acid decarboxylase in the rat suprachiasmatic nucleus: gene expression and decarboxylating activity in clock oscillating cells (2002), Genes Cells, 7, 447-459.
[Niedens 1999] Niedens, B.R.; Parker, S.R.; Stierle, D.B.; Stierle, A.A. First fungal aromatic L-amino acid decarboxylase from a paclitaxel-producing Penicillium raistrickii (1999), Mycologia, 91, 619-626.
[Nagy 2002] Nagy, L.; Hiripi, L. Role of tyrosine, DOPA and decarboxylase enzymes in the synthesis of monoamines in the brain of the locust (2002), Neurochem. Int., 41, 9-16.
[Poulikakos 2001] Poulikakos, P.; Vassilacopoulou, D.; Fragoulis, E.G. L-DOPA decarboxylase association with membranes in mouse brain (2001), Neurochem. Res., 26, 479-485.
[Siaterli 2003] Siaterli, M.Z.; Vassilacopoulou, D.; Fragoulis, E.G. Cloning and expression of human placental L-Dopa decarboxylase (2003), Neurochem. Res., 28, 797-803.
[Facchini 2000] Facchini, P.J.; Huber-Allanach, K.L.; Tari, L.W. Plant aromatic L-amino acid decarboxylases: evolution, biochemistry, regulation, and metabolic engineering applications (2000), Phytochemistry, 54, 121-138.
[Di Fiore 2002] Di Fiore, S.; Li, Q.; Leech, M.J.; Schuster, F.; Emans, N.; Fischer, R.; Schillberg, S. Targeting tryptophan decarboxylase to selected subcellular compartments of tobacco plants affects enzyme stability and in vivo function and leads to a lesion-mimic phenotype (2002), Plant Physiol., 129, 1160-1169.
[Matsuda 2004] Matsuda, N.; Hayashi, H.; Miyatake, S.; Kuroiwa, T.; Kagamiyama, H. Instability of the apo form of aromatic L-amino acid decarboxylase in vivo and in vitro: implications for the involvement of the flexible loop that covers the active site (2004), J. Biochem., 135, 33-42.
[Doroudchi 2005] Doroudchi, M.M.; Liauw, J.; Heaton, K.; Zhen, Z.; Forsayeth, J.R. Adeno-associated virus-mediated gene transfer of human aromatic L-amino acid decarboxylase protects mixed striatal primary cultures from L-DOPA toxicity (2005), J. Neurochem., 93, 634-640.
[Neff 2006] Neff, N.H.; Wemlinger, T.A.; Duchemin, A.M.; Hadjiconstantinou, M. Clozapine modulates aromatic L-amino acid decarboxylase activity in mouse striatum (2006), J. Pharmacol. Exp. Ther., 317, 480-487.
[Hodgetts 2006] Hodgetts, R.B.; OKeefe, S.L. Dopa decarboxylase: a model gene-enzyme system for studying development, behavior, and systematics (2006), Annu. Rev. Entomol., 51, 259-284.
[Bratland 2007] Bratland, E.; Wolff, A.S.; Haavik, J.; Kaempe, O.; Skoeldberg, F.; Perheentupa, J.; Bredholt, G.; Knappskog, P.M.; Husebye, E.S. Epitope mapping of human aromatic L-amino acid decarboxylase (2007), Biochem. Biophys. Res. Commun., 353, 692-698.
[Kitahama 2007] Kitahama, K.; Geffard, M.; Araneda, S.; Arai, R.; Ogawa, K.; Nagatsu, I.; Pequignot, J.M. Localization of L-DOPA uptake and decarboxylating neuronal structures in the cat brain using dopamine immunohistochemistry (2007), Brain Res., 1167, 56-70.
[Weihe 2006] Weihe, E.; Depboylu, C.; Schuetz, B.; Schaefer, M.K.; Eiden, L.E. Three types of tyrosine hydroxylase-positive CNS neurons distinguished by Dopa decarboxylase and VMAT2 co-expression (2006), Cell. Mol. Neurobiol., 26, 659-678.
[Seta 2007] Seta, Y.; Kataoka, S.; Toyono, T.; Toyoshima, K. Immunohistochemical localization of aromatic L-amino acid decarboxylase in mouse taste buds and developing taste papillae (2007), Histochem. Cell Biol., 127, 415-422.
[Wafa 2007] Wafa, L.A.; Palmer, J.; Fazli, L.; Hurtado-Coll, A.; Bell, R.H.; Nelson, C.C.; Gleave, M.E.; Cox, M.E.; Rennie, P.S. Comprehensive expression analysis of L-dopa decarboxylase and established neuroendocrine markers in neoadjuvant hormone-treated versus varying Gleason grade prostate tumors (2007), Hum. Pathol., 38, 161-170.
[Uccella 2006] Uccella, S.; Cerutti, R.; Vigetti, D.; Furlan, D.; Oldrini, R.; Carnevali, I.; Pelosi, G.; La Rosa, S.; Passi, A.; Capella, C. Histidine decarboxylase, DOPA decarboxylase, and vesicular monoamine transporter 2 expression in neuroendocrine tumors: immunohistochemical study and gene expression analysis (2006), J. Histochem. Cytochem., 54, 863-875.
[Tehranian 2006] Tehranian, R.; Montoya, S.E.; Van Laar, A.D.; Hastings, T.G.; Perez, R.G. Alpha-synuclein inhibits aromatic amino acid decarboxylase activity in dopaminergic cells (2006), J. Neurochem., 99, 1188-1196.
[Verbeek 2007] Verbeek, M.M.; Geurtz, P.B.; Willemsen, M.A.; Wevers, R.A. Aromatic L-amino acid decarboxylase enzyme activity in deficient patients and heterozygotes (2007), Mol. Genet. Metab., 90, 363-369.
[Tieman 2006] Tieman, D.; Taylor, M.; Schauer, N.; Fernie, A.R.; Hanson, A.D.; Klee, H.J. Tomato aromatic amino acid decarboxylases participate in synthesis of the flavor volatiles 2-phenylethanol and 2-phenylacetaldehyde (2006), Proc. Natl. Acad. Sci. USA, 103, 8287-8292.
[Bertoldi 2008] Bertoldi, M.; Cellini, B.; Montioli, R.; Borri Voltattorni, C. Insights into the mechanism of oxidative deamination catalyzed by DOPA decarboxylase (2008), Biochemistry, 47, 7187-7195.
[Kokkinou 2008] Kokkinou, I.; Nikolouzou, E.; Hatzimanolis, A.; Fragoulis, E.G.; Vassilacopoulou, D. Expression of enzymatically active L-DOPA decarboxylase in human peripheral leukocytes (2008), Blood Cells Mol. Dis., 42, 92-98.
[Avgeris 2008] Avgeris, M.; Koutalellis, G.; Fragoulis, E.G.; Scorilas, A. Expression analysis and clinical utility of L-Dopa decarboxylase (DDC) inprostate cancer (2008), Clin. Biochem., 41, 1140-1149.
[Hadjiconstantinou 2008] Hadjiconstantinou, M.; Neff, N.H. Enhancing aromatic L-amino acid decarboxylase activity: implications for L-DOPA treatment in Parkinsons disease (2008), CNS Neurosci. Ther., 14, 340-351.
[Ito 2008] Ito, S.; Nakayama, T.; Ide, S.; Ito, Y.; Oguni, H.; Goto, Y.; Osawa, M. Aromatic L-amino acid decarboxylase deficiency associated with epilepsy mimicking non-epileptic involuntary movements (2008), Dev. Med. Child Neurol., 50, 876-878.
[Matsushita 2009] Matsushita, N.; Misu, Y.; Goshima, Y. In vivo antagonism of the behavioral responses to L-3-,4-dihydroxyphenylalanine by L-3-,4-dihydroxyphenylalanine cyclohexyl ester in conscious rats (2009), Eur. J. Pharmacol., 605, 109-113.
[Sideri 2008] Sideri, M.; Tsakas, S.; Markoutsa, E.; Lampropoulou, M.; Marmaras, V.J. Innate immunity in insects: surface-associated dopa decarboxylase-dependent pathways regulate phagocytosis, nodulation and melanization in medfly haemocytes (2008), Immunology, 123, 528-537.
[Hofto 2008] Hofto, L.R.; Lee, C.E.; Cafiero, M. The importance of aromatic-type interactions in serotonin synthesis: Protein-ligand interactionsin tryptophan hydroxylase and aromatic amino acid decarboxylase (2008), J. Comput. Chem., 30, 1111-1115.
[Lopez-Contreras 2008] Lopez-Contreras, A.J.; Galindo, J.D.; Lopez-Garcia, C.; Castells, M.T.; Cremades, A.; Penafiel, R. Opposite sexual dimorphism of 3,4-dihydroxyphenylalanine decarboxylase in the kidney and small intestine of mice (2008), J. Endocrinol., 196, 615-624.
[Menheniott 2008] Menheniott, T.R.; Woodfine, K.; Schulz, R.; Wood, A.J.; Monk, D.; Giraud, A.S.; Baldwin, H.S.; Moore, G.E.; Oakey, R.J. Genomic imprinting of Dopa decarboxylase in heart and reciprocal allelic expression with neighboring Grb10 (2008), Mol. Cell. Biol., 28, 386-396.
[Vassiliou 2008] Vassiliou, A.G.; Fragoulis, E.G.; Vassilacopoulou, D. Detection, purification and identification of an endogenous inhibitor of L-dopa decarboxylase activity from human placenta (2008), Neurochem. Res., 34, 1089-1100.
[Bertoldi 2009] Bertoldi, M.; Voltattorni, C.B. Multiple roles of the active site lysine of Dopa decarboxylase (2009), Arch. Biochem. Biophys., 488, 130-139.
[Ide 2010] Ide, S.; Sasaki, M.; Kato, M.; Shiihara, T.; Kinoshita, S.; Takahashi, J.Y.; Goto, Y. Abnormal glucose metabolism in aromatic L-amino acid decarboxylase deficiency (2010), Brain Dev., 32, 506-510.
[Blechingberg 2010] Blechingberg, J.; Holm, I.E.; Johansen, M.G.; B?rglum, A.D.; Nielsen, A.L. Aromatic L-amino acid decarboxylase expression profiling and isoform detection in the developing porcine brain (2010), Brain Res., 1308, 1-13.
[Gil 2010] Gil, S.; Park, C.; Lee, J.; Koh, H. The roles of striatal serotonin and L-amino-acid decarboxylase on L-DOPA-induced dyskinesia in a hemiparkinsonian rat model (2010), Cell. Mol. Neurobiol., 30, 817-825.
[Tayarani-Binazir 2010] Tayarani-Binazir, K.A.; Jackson, M.J.; Fisher, R.; Zoubiane, G.; Rose, S.; Jenner, P. The timing of administration, dose dependence and efficacy of dopa decarboxylase inhibitors on the reversal of motor disability produced by L-DOPA in the MPTP-treated common marmoset (2010), Eur. J. Pharmacol., 635, 109-116.
[Hiruma 2009] Hiruma, K.; Riddiford, L.M. The molecular mechanisms of cuticular melanization: the ecdysone cascade leading to dopa decarboxylase expression in Manduca sexta (2009), Insect Biochem. Mol. Biol., 39, 245-253.
[Allen 2010] Allen, G.F.; Neergheen, V.; Oppenheim, M.; Fitzgerald, J.C.; Footitt, E.; Hyland, K.; Clayton, P.T.; Land, J.M.; Heales, S.J. Pyridoxal 5’-phosphate deficiency causes a loss of aromatic L-amino acid decarboxylase in patients and human neuroblastoma cells, implications for aromatic L-amino acid decarboxylase and vitamin B(6) deficiency states (2010), J. Neurochem., 114, 87-96.
[Kokkinou 2009] Kokkinou, I.; Fragoulis, E.G.; Vassilacopoulou, D. The U937 macrophage cell line expresses enzymatically active L-Dopa decarboxylase (2009), J. Neuroimmunol., 216, 51-58.
[Duchemin 2010] Duchemin, A.M.; Neff, N.H.; Hadjiconstantinou, M. Aromatic L-amino acid decarboxylase phosphorylation and activation by PKGIalpha in vitro (2010), J. Neurochem., 114, 542-552.
[Chalatsa 2011b] Chalatsa, I.; Fragoulis, E.G.; Vassilacopoulou, D. Release of membrane-associated L-dopa decarboxylase from human cells (2011), Neurochem. Res., 36, 1426-1434.
[Zhou 2011] Zhou, Z.; Yang, J.; Wang, L.; Zhang, H.; Gao, Y.; Shi, X.; Wang, M.; Kong, P.; Qiu, L.; Song, L. A Dopa decarboxylase modulating the immune response of scallop Chlamys farreri (2011), PLoS ONE, 6, e18596.
[Montioli 2013] Montioli, R.; Cellini, B.; Dindo, M.; Oppici, E.; Voltattorni, C. Interaction of human Dopa decarboxylase with L-dopa: Spectroscopic and kinetic studies as a function of pH (2013), BioMed Res. Int., 2013, 161456.
[Torrens-Spence 2013a] Torrens-Spence, M.P.; Liu, P.; Ding, H.; Harich, K.; Gillaspy, G.; Li, J. Biochemical evaluation of the decarboxylation and decarboxylation-deamination activities of plant aromatic amino acid decarboxylases (2013), J. Biol. Chem., 288, 2376-2387.
[Koyanagi 2012] Koyanagi, T.; Nakagawa, A.; Sakurama, H.; Yamamoto, K.; Sakurai, N.; Takagi, Y.; Minami, H.; Katayama, T.; Kumagai, H. Eukaryotic-type aromatic amino acid decarboxylase from the root colonizer Pseudomonas putida is highly specific for 3,4-dihydroxyphenyl-L-alanine, an allelochemical in the rhizosphere (2012), Microbiology, 158, 2965-2974.
[Hoefig 2012] Hoefig, C.S.; Renko, K.; Piehl, S.; Scanlan, T.S.; Bertoldi, M.; Opladen, T.; Hoffmann, G.F.; Klein, J.; Blankenstein, O.; Schweizer, U.; Koehrle, J. Does the aromatic L-amino acid decarboxylase contribute to thyronamine biosynthesis? (2012), Mol. Cell. Endocrinol., 349, 195-201.
[Yuwen 2013] Yuwen, L.; Zhang, F.; Chen, Q.; Lin, S.; Zhao, Y.; Li, Z. The role of aromatic L-amino acid decarboxylase in bacillamide C biosynthesis by Bacillus atrophaeus C89 (2013), Sci. Rep., 3, 1753.
[Nakazawa 1981b] Nakazawa, H.; Kumagai, H.; Yamada, H. Aromatic L-amino acid decarboxylase from Micrococcus percitreus purification, crystallization and properties (1981), Agric. Biol. Chem., 45, 2543-2552 .
[Nakazawa 1974b] Nakazawa, H.; Kumagai, H.; Yamada, H. Constitutive aromatic L-amino acid decarboxylase from Micrococcus percitreus (1974), Biochem. Biophys. Res. Commun., 61, 75-82 .
[Barboni 1981] Barboni, E.; Borri Voltattorni, C.; DErme, M.; Fiori, A.; Minelli, A.; Rosei, M.; Turano, C. An abnormal reaction occurring in the presence of L-aromatic aminoacid decarboxylase (1981), Biochem. Biophys. Res. Commun., 99, 576-583 .
[Bertoldi 2014] Bertoldi, M. Mammalian dopa decarboxylase structure, catalytic activity and inhibition (2014), Arch. Biochem. Biophys., 546, 1-7 .